neolactotriaosylceramide beta-1,4-galactosyltransferase
EC 2.4.1.275
Class: Transferases > Glycosyltransferases > Hexosyltransferases
Systematic name: UDP-alpha-D-galactose:N-acetyl-beta-D-glucosaminyl-(1->3)-beta-D-galactosyl-(1->4)-beta-D-glucosyl-(1<->1)-ceramide 4-beta-D-galactosyltransferase
Also called: beta4Gal-T4; UDP-galactose:N-acetyl-beta-D-glucosaminyl-(1->3)-beta-D-galactosyl-(1->4)-beta-D-glucosyl-(1<->1)-ceramide beta-1,4-galactosyltransferase; lactotriaosylceramide beta-1,4-galactosyltransferase (incorrect)

[Reaction]
* UDP-alpha-D-galactose + N-acetyl-beta-D-glucosaminyl-(1->3)-beta-D-galactosyl-(1->4)-beta-D-glucosyl-(1<->1)-ceramide = UDP + beta-D-galactosyl-(1->4)-N-acetyl-beta-D-glucosaminyl-(1->3)-beta-D-galactosyl-(1->4)-beta-D-glucosyl-(1<->1)-ceramide

[Reactions in KEGG]
* UDP-D-galactose + Lc3Cer <=> UDP + Paragloboside (R05977)
* UDP-alpha-D-galactose + N-Acetyl-beta-D-glucosaminyl-(1->3)-beta-D-galactosyl-(1->4)-beta-D-glucosyl-(1<->1)-ceramide <=> UDP + beta-D-Galactosyl-(1->4)-N-acetyl-beta-D-glucosaminyl-(1->3)-beta-D-galactosyl-(1->4)-beta-D-glucosyl-(1<->1)-ceramide (R09755)

[Substrates]
* UDP-alpha-D-galactose; N-acetyl-beta-D-glucosaminyl-(1->3)-beta-D-galactosyl-(1->4)-beta-D-glucosyl-(1<->1)-ceramide

[Products]
* UDP; beta-D-galactosyl-(1->4)-N-acetyl-beta-D-glucosaminyl-(1->3)-beta-D-galactosyl-(1->4)-beta-D-glucosyl-(1<->1)-ceramide

[Pathways]
* Glycosphingolipid biosynthesis - lacto and neolacto series (map00601)
* Metabolic pathways (map01100)

[Orthologs]
* beta-1,4-galactosyltransferase 4 (B4GALT4, K07969): human B4GALT4

[History]
* EC 2.4.1.275 created 2011, modified 2013

[References]
* Schwientek T et al. Cloning of a novel member of the UDP-galactose:beta-N-acetylglucosamine beta1,4-galactosyltransferase family, beta4Gal-T4, involved in glycosphingolipid biosynthesis. J Biol Chem 273:29331-40 (1998) PMID:9792633
